EC 2.7.7.57: N-methylphosphoethanolamine cytidylyltransferase (BRENDA)
BRENDA pathways: phosphatidylethanolamine bioynthesis
KEGG pathways: Glycerophospholipid metabolism
MetaCyc pathways: cell-surface glycoconjugate-linked phosphocholine biosynthesis; choline biosynthesis III; phosphatidylcholine biosynthesis I; phosphatidylcholine biosynthesis II; phosphatidylcholine biosynthesis III; phosphatidylcholine biosynthesis IV; plasmalogen biosynthesis I (aerobic); type IV lipoteichoic acid biosynthesis (S. pneumoniae)

Protein:
- Hegelm. 6746; Lemna aequinoctialis [Datko 1988]
- cv. Danvers; Daucus carota [Datko 1988]
- cv. Peking; Glycine max [Datko 1988]

Natural substrates and products:
- involved in biosynthesis of phosphatidylcholine; Glycine max, Daucus carota, Lemna aequinoctialis [Datko 1988]

Substrates and products:
- CTP + choline phosphate -> CDP-choline + diphosphate (best substrate; product: CDP-choline demonstrated in crude extract); Glycine max, Daucus carota, Lemna aequinoctialis [Datko 1988]
- CTP + N,N-dimethylethanolamine phosphate -> CDP-N,N-dimethylethanolamine + diphosphate (product: CDP-N,N-dimethylethanolamine demonstrated in crude extract); Daucus carota, Lemna aequinoctialis [Datko 1988]
- CTP + N-methylethanolamine phosphate -> CDP-N-methylethanolamine + diphosphate (product: CDP-N-ethanolamine demonstrated in crude extract); Daucus carota, Lemna aequinoctialis [Datko 1988]

Source tissue:
- cell suspension culture; Glycine max, Daucus carota [Datko 1988]
- plant (homogenized); Lemna aequinoctialis [Datko 1988]

pH optimum:
- 6.4 (assay at); Glycine max, Daucus carota, Lemna aequinoctialis [Datko 1988]
- 7.4 (substrate choline phosphate); Glycine max, Daucus carota, Lemna aequinoctialis [Datko 1988]

Temperature optimum:
- 30 °C (assay at); Glycine max, Daucus carota, Lemna aequinoctialis [Datko 1988]

Temperature range:
- 6.4-8.5 °C (activity rates with different substrates, overview); Glycine max, Daucus carota, Lemna aequinoctialis [Datko 1988]

Purification:
- partial; Glycine max, Daucus carota, Lemna aequinoctialis [Datko 1988]

References:
[Datko 1988] Datko, A.H.; Mudd, H.S. Enzymes of phosphatidylcholine synthesis in lemna, soybean, and carrot (1988), Plant Physiol., 88, 1338-1348.